C-S bond cleavage pathways that generate glucose and sulfite
Advances in microbial sulfoquinovose catabolism. Yiwei Chen, et al. Front Microbiol. 2026 Jan 27;17(NA). PMC12890257, F2

C-S bond cleavage pathways that generate glucose and sulfite. (A) The sulfo-ASMO pathway, initiated by alkanesulfonate monooxygenase, was identified in Agrobacterium tumefaciens and Novosphingobium aromaticivorans. (B) The sulfo-ASDO pathway, initiated by alkanesulfonate dioxygenase, was identified in Marinobacterium aestuarii
